Organism: Nocardioides sp. (strain ATCC BAA-499 / JS614)

Sub-pathway: AMP from ADP
Step 1 of 1: Adenylate kinase, gene adk (Noca_3884), UniProt A1SNJ7, EC 2.7.4.3
  AMP + ATP = 2 ADP [RHEA:12973]
  Location: Cytoplasm
  Function: Catalyzes the reversible transfer of the terminal phosphate group between ATP and AMP. Plays an important role in cellular energy homeostasis and in adenine nucleotide metabolism.
  Evidence for the pathway: by sequence model

Sub-pathway: AMP from adenine
Step 1 of 1: Adenine phosphoribosyltransferase, gene apt (Noca_2391), UniProt A1SJB1, EC 2.4.2.7
  AMP + diphosphate = 5-phospho-alpha-D-ribose 1-diphosphate + adenine [RHEA:16609]
  Location: Cytoplasm
  Function: Catalyzes a salvage reaction resulting in the formation of AMP, that is energically less costly than de novo synthesis.
  Evidence for the pathway: by sequence model

Pathway: AMP biosynthesis via salvage pathway (purine metabolism) in Nocardioides sp. (strain ATCC BAA-499 / JS614).
